SpoIVB-peptidases (cpd28191) in ModelSEED biochemistry

Synonyms: a SpoIVB peptidase; a sporulation factor IV B protease; a stage IV sporulation protein B

MetaCyc SpoIVB-peptidases

Formed in:
- SpoIVB-peptidase-precursors <=> SpoIVB-peptidases (rxn18087, EC 3.4.21.116)
- H2O + SpoIVB-peptidase-precursors <=> SpoIVB-peptidases (rxn46718, EC 3.4.21.116)